Schematic representation of the pathway of mitochondrial stress signaling through CCCP
Concerted Action of PGC-1-related Coactivator (PRC) and c-MYC in the Stress Response to Mitochondrial Dysfunction. Natalie Gleyzer, et al. J Biol Chem. 2016 Dec 2;291(49):25529-25541. PMC5207252, F10

Schematic representation of the pathway of mitochondrial stress signaling through CCCP. Mitochondrial stress, resulting from the dissipation of the mitochondrial membrane potential by CCCP, leads to the activation of Akt, which can phosphor-inactivate GSK-3β. This relieves the negative control of PRC expression by inhibiting the phosphorylation of the GSK-3β consensus sites at PRC Ser1505/1507, leading to a severalfold increase in PRC protein half-life. However, unlike PRC induction, which is exclusively post-translational, c-MYC induction occurs predominantly through a 9-fold increase in mRNA expression, with little change in the c-MYC protein half-life. Although PRC and c-MYC protein expression are both induced by the GSK-3 inhibitor, AZD2858, the effect on c-MYC and the PRC stress genes is muted (dashed arrow) compared with that achieved with CCCP. The pathway is blocked by the Akt inhibitor MK-2206 and by the antioxidant NAC, presumably because signaling to Akt is dependent on mitochondrial ROS. The c-MYC inhibitor 10058-F4 blocks the induction of c-MYC, PRC, and representative stress genes, demonstrating an essential requirement for c-MYC, an effect confirmed by c-MYC silencing. In addition to the induction of PRC and c-MYC, full execution of the stress response requires unidentified stress-dependent events that coincide with the in vitro protease resistance of both proteins. We speculate that this stress-dependent resistance to in vitro proteolysis reflects a change in the physical state of both that is required for the adaptive reprogramming of gene expression.
